# Globoside Gb3Cer (d18:0)

SwissLipids class SLM:000758182.
Synonyms: alpha-D-Gal-(1->4)-beta-D-Gal-(1->4)-beta-D-Glc-(1<->1)-N-acylsphinganine
Parent class: Globoside Gb3Cer
Formula: C37H68NO18R
SMILES: [C@@H]1([C@@H]([C@H]([C@@H]([C@H](O1)CO)O[C@H]2[C@@H]([C@H]([C@H]([C@H](O2)CO)O[C@@H]3[C@@H]([C@H]([C@H]([C@H](O3)CO)O)O)O)O)O)O)O)OC[C@@H]([C@@H](CCCCCCCCCCCCCCC)O)NC(=O)*
ChEBI: CHEBI:140711
Lipid structures in the class: 85